A drug

Properties
* Formula: C50H68N14O10
* Exact mass: 1024.5243
* Mol weight: 1025.16

Efficacy
* Melanocortin receptor agonist

Targets
* MC4R
* MC1R

Pathways of the targets
* Neuroactive ligand-receptor interaction (hsa04080)
* Melanogenesis (hsa04916)

The drug described above: Bremelanotide (USAN/INN)
KEGG drug D06569
Also called: PT-141; Vyleesi (TN)

Classification
* Anatomical Therapeutic Chemical (ATC) classification > G GENITO URINARY SYSTEM AND SEX HORMONES > G02 OTHER GYNECOLOGICALS > G02C OTHER GYNECOLOGICALS > G02CX Other gynecologicals > G02CX05 Bremelanotide
* Target-based classification of drugs > G Protein-coupled receptors > Rhodopsin family > Melanocortin > MC1R
* Target-based classification of drugs > G Protein-coupled receptors > Rhodopsin family > Melanocortin > MC4R
* New drug approvals in the USA [br08319.html] > New molecular entities and new therapeutic biological products
* New drug approvals in the USA, Europe and Japan [br08328.html] > Approval dates by FDA, EMA and PMDA

Comment
* Treatment of female sexual dysfunctions
* ATC code: G02CX05
* Chemical structure group: DG03063
* Product (DG03063): D11629<US>

Cross-references
* CAS: 189691-06-3
* PubChem: 47208225
* LigandBox: D06569
